MNXR207011: reaction in the MetaNetX namespace

Reaction: PMF [side 1] + Tolcapone 3-Beta-D-Glucuronide [side 1] = PMF [side 2] + Tolcapone 3-Beta-D-Glucuronide [side 2]
Mass and charge balanced. Transport between compartments.

The same reaction in each source database:
- VMH TOLCP_GLCt2: h [extracellular] + Tolcapone 3-Beta-D-Glucuronide [extracellular] => h [cytosol] + Tolcapone 3-Beta-D-Glucuronide [cytosol]
- VMH TOLCP_GLCt2pp: h [periplasm] + Tolcapone 3-Beta-D-Glucuronide [periplasm] => h [cytosol] + Tolcapone 3-Beta-D-Glucuronide [cytosol]
